WASHC4 (KIAA1033)
Signalling relations curated in SPIKE. Organism: Homo sapiens.

- Interacts with: SMAD2 (Y2H) [PMID 15231748]